Organism: Homo sapiens

Complexes listed under this subunit:
1. [this subunit] x2 [PDB; PDB:6pof, PDB:7lj9, PDB:6hxh, PDB:6uuz, PDB:5tdz, PDB:5tde, PDB:7liw, PDB:7rkz]

Subunit: ACLY